Decrease, Fatty acid beta-oxidation leads to Disrupted Lipid Storage
Key event relationship 3209, AOP-Wiki
Upstream event: Decrease, Fatty acid beta-oxidation
Downstream event: Disrupted Lipid Storage

Taxa (evidence): Vertebrates (high)
Life stages: Embryo (moderate), Juvenile (high), Adult, reproductively mature (high)
Sex: Male (high), Female (moderate)

Part of:
- Xenobiotic binding to peroxisome proliferator-activated receptors (PPARs) causes dysregulation of lipid metabolism leading to liver steatosis (AOP 529)

Description:
This Key Event Relationship describes how a decrease in β-oxidation can disrupt proper lipid storage. Disruption of lipid storage and transport can be identified by excess accumulation of fatty acids or other lipids in the liver or altered ratios of expected lipid species which can ultimately lead to liver steatosis (Ipsen et al. 2018). Decreased or impaired mitochondrial β-oxidation has been linked to the accumulation of lipids and potentially liver steatosis (Cherkaoui-Malki et al. 2012; Fromenty 2019).

Weight of evidence:
.

Biological plausibility:
Mitochondrial fatty acid β-oxidation is an important biochemical mechanism that is vital in maintaining energy homeostasis in the liver (Houten and Wanders 2010; Naguib et al. 2019). It is important in whole organism energy production during fasting but also serves as the main mechanism for fatty acid degradation and removal (Houten and Wanders 2010; Cherkaoui-Malki et al. 2012; Naguib et al. 2019). When fatty acid β-oxidation is decreased in the liver, lipids are not able to be eliminated as efficiently and can to begin to accumulate in the liver (Fromenty 2019; He et al. 2019; Naguib et al. 2019). Therefore, a decrease in or complete inhibition of mitochondrial fatty acid β-oxidation can result in disrupted lipid storage in the liver.

Empirical evidence:
There is ample evidence showing how the decrease or inhibition of mitochondrial fatty acid β-oxidation can cause disrupted lipid storage in the liver. Fromenty et al. (2019) present a comprehensive review of multiple examples of drug-induced inhibition of mitochondrial fatty acid β-oxidation disruptions in lipid liver storage resulting in steatosis. Specifically, drugs such as acetaminophen, linezolid, and traglitazone that decrease or inhibit fatty acid β-oxidation causes triglycerides to accumulate as small or large droplets in liver tissue. He et al. (2019) showed that cadmium (Cd) exposure in mice inhibited mitochondrial fatty acid oxidation via a suppression of SIRT1 and PPARα signaling resulting in excess lipid accumulation in the liver. Finally, Massart et al. (2019) presented multiple modes of actions for drug-induced inhibition of mitochondrial fatty acid oxidation and disrupted lipid storage in the liver with direct inhibition of mitochondrial fatty acid β-oxidation and disruptions of PPARα activity as two pathways for disruption of fatty acid β-oxidation.

Uncertainties and inconsistencies:
Energy homeostasis is a complex system in vertebrates and controlled via the cross-talk of numerous pathways. Therefore, it is important to understand that factors like age, sex, and the fed state of the organism could all have a direct effect on lipid storage and subsequent fatty acid accumulation in the liver of the target organism.

Response-response relationship:
Unknown

Time scale:
Hours to days.

Feedback loops:
Mitochondrial fatty acid β-oxidation is a well-studied biological process integral to energy homeostasis. The feedforward/feedback loops involved in regulating mitochondrial fatty acid β-oxidation are extensive and present a challenge to properly represent in this KER summary. The authors suggest reading the reviews by Houten and Wanders (2010) and Morris et al. (2011) for a comprehensive summary of feedforward/feedback loops influencing this KER.

Taxonomic applicability:
β-oxidation is a crucial biological function maintained across representative vertebrate species. However, given that species to species variation does exist in gene sequences and enzyme specific structures; therefore, it is important to exercise care when looking to extrapolate across species.

References:
Cherkaoui-Malki, M., Surapureddi, S., I El Hajj, H., Vamecq, J. and Andreoletti, P., 2012. Hepatic steatosis and peroxisomal fatty acid beta-oxidation. Current Drug Metabolism, 13(10), pp.1412-1421.
Fromenty, B., 2019. Inhibition of mitochondrial fatty acid oxidation in drug-induced hepatic steatosis. Liver Research, 3(3-4), pp.157-169.
He, X., Gao, J., Hou, H., Qi, Z., Chen, H. and Zhang, X.X., 2019. Inhibition of mitochondrial fatty acid oxidation contributes to development of nonalcoholic fatty liver disease induced by environmental cadmium exposure. Environmental science & technology, 53(23), pp.13992-14000.
Houten, S.M. and Wanders, R.J., 2010. A general introduction to the biochemistry of mitochondrial fatty acid β-oxidation. Journal of inherited metabolic disease, 33, pp.469-477.
Ipsen, D.H., Lykkesfeldt, J. and Tveden-Nyborg, P., 2018. Molecular mechanisms of hepatic lipid accumulation in non-alcoholic fatty liver disease. Cellular and molecular life sciences, 75, pp.3313-3327.
Massart, J., Begriche, K., Buron, N., Porceddu, M., Borgne-Sanchez, A. and Fromenty, B., 2013. Drug-induced inhibition of mitochondrial fatty acid oxidation and steatosis. Current Pathobiology Reports, 1, pp.147-157.
Morris, E.M., Rector, R.S., Thyfault, J.P. and Ibdah, J.A., 2011. Mitochondria and redox signaling in steatohepatitis.
Naguib, G., Morris, N., Yang, S., Fryzek, N., Haynes‐Williams, V., Huang, W.C.A., Norman‐Wheeler, J. and Rotman, Y., 2020. Dietary fatty acid oxidation is decreased in non‐alcoholic fatty liver disease: A palmitate breath test study. Liver International, 40(3), pp.590-597.